# Homocysteine S-methyltransferase 2 (SAM4, YPL273W, UniProt Q08985); also called S-adenosylmethionine metabolism protein 4, S-methylmethionine:homocysteine methyltransferase 2, SMM:Hcy S-methyltransferase 2

Organism: Saccharomyces cerevisiae S288C
EC: 2.1.1.10
Location: Cytoplasm. Nucleus
General function: Involved in homocysteine S-methyltransferase activity
Specific function: Homocysteine S-methyltransferase involved in the conversion of S-adenosylmethionine (AdoMet) to methionine to control the methionine/AdoMet ratio. Converts also S- methylmethionine (SMM) to methionine

## Pathways
Cysteine and methionine metabolism (ec00270)

## Reactions
L-Homocysteine + S-Adenosylmethionine => L-Methionine + S-Adenosylhomocysteine + hydron

## Metabolites
S-Adenosylhomocysteine; L-Methionine; S-Methyl-L-methionine; Homocysteine; S-Adenosyl-L-methionine; L-Homocysteine; hydron

## Gene Ontology
Function: catalytic activity; transferase activity; transferase activity, transferring one-carbon groups; methyltransferase activity; S-methyltransferase activity; homocysteine S-methyltransferase activity

## References
PMID 9169875, PMID 11013242, PMID 14562095, PMID 14562106, PMID 18407956